EC 2.3.1.51: 1-acylglycerol-3-phosphate O-acyltransferase (BRENDA) (part 4 of 6)

Ghosh, A.K.; Chauhan, N.; Rajakumari, S.; Daum, G.; Rajasekharan, R. At4g24160, a soluble acyl-coenzyme A-dependent lysophosphatidic acid acyltransferase (2009), Plant Physiol., 151, 869-881.
Organisms: Arabidopsis thaliana
Protein: At4g24160 (O22975) (At4g24160; gene At4g24160)
Natural substrates and products: acyl-CoA + 1-acyl-sn-glycerol 3-phosphate -> CoA + 1,2-diacyl-sn-glycerol 3-phosphate (i.e. lysophosphatidic acid; product: i.e. phosphatidic acid)
Function: physiological function (LPAAT is a crucial enzyme controlling the metabolic flow of lysophosphatidic acid into the pool of phosphatidic acid, which plays a key role in many physiological aspects, such as cell signaling, cell polarity, and apoptotic signaling cascades in higher eukaryotes. Phosphatidic acid specifically regulates the genes involved in modulating cell shape and organization)
Localisation: soluble
pH optimum: 7.5 (assay at)
Temperature optimum: 30 °C (assay at)
Cloning: gene At4g24160, DNA and amino acid sequence determination and analysis, phylogenetic analysis, expression of the His-tagged enzyme in Escherichia coli strain BL21(DE3)
Purification: recombinant His-tagged At4g24160 from Escherichia coli strain BL21(DE3) by nickel affinity chromatography
Names used: acyl-coenzyme A-dependent lysophosphatidic acid acyltransferase; At4g24160; LPAAT; the enzyme belongs to the alpha/beta-hydrolase family

Maisonneuve, S.; Bessoule, J.J.; Lessire, R.; Delseny, M.; Roscoe, T.J. Expression of Brassica napus microsomal Lysophosphatidic Acid Acyltransferase isozymes enhances seed oil content in Arabidopsis thaliana (2009), Plant Physiol., 152, 670-684.
Organisms: Brassica napus
Protein: LPAT2 (Q9XFW4) (BAT1.13 and BAT1.5 genes encoding two microsomal LPAAT isozymes)
Natural substrates and products: acyl-CoA + 1-acyl-sn-glycerol 3-phosphate -> CoA + 1,2-diacyl-sn-glycerol 3-phosphate (i.e. lysophosphatidic acid; product: i.e. phosphatidic acid)
Substrates and products: oleoyl-CoA + 1-acyl-sn-glycerol 3-phosphate -> CoA + 1-acyl-2-oleoyl-sn-glycerol 3-phosphate (i.e. lysophosphatidic acid; product: i.e. phosphatidic acid)
Metals and ions: Mg2+
Function: metabolism (LPAAT is a key intermediate in the biosynthesis of membrane phospholipids in all tissues and storage lipids in developing seeds); physiological function (LPAAT plays an essential role in the synthesis of phosphatidic acid)
Localisation: microsome (LPAAT is located in the cytoplasmic endomembrane compartment, two microsomal LPAAT isozymes are identified. Diversity of LPAAT microsomal isozymes in rapeseed, overview)
Source tissue: flower (BAT1.13); leaf (BAT1.13); differences in the expression of the two genes emcoding the two microsomal LPAAT isozymes, one is detected in all rapeseed tissues and during silique and seed development, whereas the expression of the second gene is restricted predominantly to siliques and developing seeds; root (BAT1.13, expression at the tip of primary and secondary roots and in mesophyll/cortex tissue behind the elongation zone and in the vascular tissue); seed (developing, BAT1.5 , and BAT1.13); silique (young, BAT1.5 , and BAT1.13); stem (BAT1.13)
pH optimum: 8 (assay at)
Temperature optimum: 30 °C (assay at)
Cloning: genes BAT1.13 and BAT1.5, cloning of two cDNAs encoding microsomal isozymes from an immature embryo library, sequence comparisons, functional expression of the two rapeseed microsomal LPAAT isozymes in Arabidopsis thaliana, using Agrobacterium tumefaciens strain C58C1 transfection, leading to enhanced oil content and seed weight, tissue localization study, overview. Complementationof a thermosensitive Escherichia coli strain JC201 by expression of Bat1.5 and BAT1.13, overview
Names used: LPAAT; lysophosphatidic acid acyltransferase

Subauste, A.R.; Elliott, B.; Das, A.K.; Burant, C.F. A role for 1-acylglycerol-3-phosphate-O-acyltransferase-1 in myoblast differentiation (2010), Differentiation, 80, 140-146.
Organisms: Mus musculus
Protein: Agpat1 (O35083)
Function: physiological function (isoform AGPAT1 is involved in development of skeletal muscle. Small interference RNA-mediated knockdown of AGPAT1 expression prevents the induction of myogenin, and inhibits the expression of myosin heavy chain. This effect is rescued by transfection with AGPAT1 but not AGPAT2. The regulation of myogenesis by AGPAT1 is associated with alterations on actin cytoskeleton. AGPAT1 colocalizes AGPAT1 to areas of active actin polymerization. AGPAT1 overexpression is not associated with an increase in phosphatidic acid levels)
Localisation: cytoskeleton (isoform AGPAT1 localizes to cytoskeletal components, particularly to areas of actin polymerization in myoblasts)
Source tissue: C2C12 cell
Cloning: expression in C2C12 cell
Names used: 1-acylglycerol-3-phosphate-O-acyltransferase-1; AGPAT1

Koeberle, A.; Shindou, H.; Harayama, T.; Shimizu, T. Role of lysophosphatidic acid acyltransferase 3 for the supply of highly polyunsaturated fatty acids in TM4 Sertoli cells (2010), FASEB J., 24, 4929-4938.
Organisms: Mus musculus
Protein: Agpat3 (C4B4E7)
Substrates and products: arachidonoyl-CoA + 1-oleoyl-sn-glycerol 3-phosphate -> CoA + 1-oleoyl-2-arachidonoyl-sn-glycerol 3-phosphate (minor substrate); docosahexaenoyl-CoA + 1-oleoyl-sn-glycerol 3-phosphate -> CoA + 1-oleoyl-2-docosahexaenoyl-sn-glycerol 3-phosphate (best substrates); isoform LPAAT3 shows a clear preference for 18:1-lyso-PA as acyl acceptor and 22:6-CoA as acyl donor compared to other substrate combinations tested. The respective product sn-1-18:1-sn-2-22:6-phosphatidic acid is almost exclusively formed by LPAAT3. The enzyme shows Michaelis-Menten rate behavior toward 22:6-CoA in the presence of sn-1-18:1-lyso-phosphatidic acid; oleoyl-CoA + 1-oleoyl-sn-glycerol 3-phosphate -> CoA + 1,2-dioleoyl-sn-glycerol 3-phosphate (minor substrate)
KM: 0.0138 mM for docosahexaenoyl-CoA (pH 7.5, 37°C)
Function: physiological function (stable transfection of TM4 Sertoli cells with isoform LPAAT3-small hairpin RNA leads to decreases in arachidonoyl-, eicosapentaenoyl-, and docosapentaenoyl-containing phosphatidylcholine and linoleoyl-containing phosphatidylethanolamine, phosphatidylserine, and phosphatidylglycerol. Expression of murine LPAAT3 in Chinese hamster ovary K1 cells has essentially an opposite effect. The level of polyunsaturated phosphatidylcholine correlates with cellular levels of free docosapentaenoic acid and eicosapentaenoic acid in TM4 and Chinese hamster ovary K1 cells, respectively)
Names used: LPAAT3

Koeberle, A.; Shindou, H.; Harayama, T.; Yuki, K.; Shimizu, T. Polyunsaturated fatty acids are incorporated into maturating male mouse germ cells by lysophosphatidic acid acyltransferase 3 (2012), FASEB J., 26, 169-180.
Organisms: Mus musculus
Protein: Agpat3 (C4B4E7)
Function: physiological function (isoform LPAAT3 is induced during germ cell maturation. Differentiation of mouse GC-2spd(ts) spermatocytes into spermatides up-regulates isoform LPAAT3 mRNA, increases the amount of polyunsaturated phospholipids, and shifts the specificity for the incorporation of docosahexaenoic acid toward phosphatidylcholine and phosphatidylethanolamine. Stable knockdown of LPAAT3 in GC-2spd(ts) cells significantly decreases microsomal LPAAT3 activity, reduces levels of polyunsaturated phosphatidylethanolamine species, and impairs cell proliferation/survival during geneticin selection)
Expression: up-regulated (isoform LPAAT3 is induced during germ cell maturation. Differentiation of mouse GC-2spd(ts) spermatocytes into spermatides up-regulates isoform LPAAT3 mRNA, increases the amount of polyunsaturated phospholipids, and shifts the specificity for the incorporation of docosahexaenoic acid toward phosphatidylcholine and phosphatidylethanolamine)
Source tissue: germ cell
Names used: AGPAT3; LPAAT3

Pagac, M.; de la Mora, H.V.; Duperrex, C.; Roubaty, C.; Vionnet, C.; Conzelmann, A. Topology of 1-acyl-sn-glycerol-3-phosphate acyltransferases SLC1 and ALE1 and related membrane-bound O-acyltransferases (MBOATs) of Saccharomyces cerevisiae (2011), J. Biol. Chem., 286, 36438-36447.
Organisms: Saccharomyces cerevisiae
Protein: SLC1 (P33333), ALE1 (Q08548)
Localisation: endoplasmic reticulum (enzyme contains the conserved His residue close to a short stretch of hydrophilic amino acids, which is intercalated between two potential transmembrane helices. The active site histidine resides in the lumen of the endoplasmic reticulum); endoplasmic reticulum (the most conserved motif containing the presumed active site histidine of isoform Slc1 is oriented in the the membrane towards the lumen, whereas other conserved motifs are cytosolic.embrane to the endereas other conserved motifs are cytosolic)
Names used: 1-acyl-sn-glycerol-3-phosphate acyltransferase; ALE1; SLC1

Agarwal, A.K.; Sukumaran, S.; Cortes, V.A.; Tunison, K.; Mizrachi, D.; Sankella, S.; Gerard, R.D.; Horton, J.D.; Garg, A. Human 1-acylglycerol-3-phosphate O-acyltransferase isoforms 1 and 2: biochemical characterization and inability to rescue hepatic steatosis in Agpat2(-/-) gene lipodystrophic mice (2011), J. Biol. Chem., 286, 37676-37691.
Organisms: Homo sapiens
Protein: AGPAT2 (O15120), AGPAT1 (Q99943)
Substrates and products: linoleoyl-CoA + 1-oleoyl-sn-glycerol 3-phosphate -> CoA + 1-oleoyl-2-linoleoyl-sn-glycerol 3-phosphate (linoleoyl-CoA is second best acyl-CoA substrate); no substrates: acyl-CoA with fatty acids shorter than C14:0 or longer than C20:0, whether saturated or unsaturated; no substrates: acyl-CoA with fatty acids shorter than C14:0 or longer than C20:0, whether saturated or unsaturated. Isoform AGPAT2 is rather restrictive in using 1-oleoyl-sn-glycerol 3-phosphate as acceptor substrate; oleoyl-CoA + 1-oleoyl-sn-glycerol 3-phosphate -> CoA + 1,2-dioleoyl-sn-glycerol 3-phosphate (both substrates are preferred); pentadecanoyl-CoA + 1-oleoyl-sn-glycerol 3-phosphate -> CoA + 1-oleoyl-2-pentadecanoyl-sn-glycerol 3-phosphate (50% of the rate with oleoyl-CoA and linoleoyl-CoA); pentadecanoyl-CoA + 1-oleoyl-sn-glycerol 3-phosphate -> CoA + 1-oleoyl-2-pentadecanoyl-sn-glycerol 3-phosphate (rate is similar to oleoyl-CoA and linoleoyl-CoA)
Localisation: endoplasmic reticulum (both isoforms AGPAT1 and AGPAT2)
Source tissue: adipose tissue; liver; pancreas
Cloning: expression via recombinant adenoviruses in Agpat2 -/- mice
Application: medicine (the role of isoforms AGPAT1 or AGPAT2 in liver lipogenesis is minimal and accumulation of liver fat is primarily a consequence of insulin resistance and loss of adipose tissue in Agpat2 -/- mice)
Names used: AGPAT1; AGPAT2

Agarwal, A.K.; Garg, A. Enzymatic activity of the human 1-acylglycerol-3-phosphate-O-acyltransferase isoform 11: upregulated in breast and cervical cancers (2010), J. Lipid Res., 51, 2143-2152.
Organisms: Homo sapiens
Protein: LPCAT2 (Q7L5N7)
Substrates and products: heptadecanoyl-CoA + 1-oleoyl-sn-glycerol 3-phosphate -> CoA + 1-oleoyl-2-heptadecanoyl-sn-glycerol 3-phosphate; linoleoyl-CoA + 1-oleoyl-sn-glycerol 3-phosphate -> CoA + 1-oleoyl-2-linoleoyl-sn-glycerol 3-phosphate; isoform AGPAT11 shows broad preferences for the lysophosphatidic acid containing saturated fatty acids C16:0-C18:0, including lysophosphatidic acid containing oleic acid. Lysophosphatidic acid with fatty acid C20:4 is acylated at only about one-half maximal rate compared with others. The preferred acyl donor follows the decreasing order of C18:1,C16:0, C18:2, C17:0. Fatty acyl-CoA consisting of short-chain fatty acids C8:0 to C13:0 and very long-chain from C20:0 to C26:0 are not substrates. Enzyme does not display glycerol-3-phosphate acyltransferase activity; oleoyl-CoA + 1-oleoyl-sn-glycerol 3-phosphate -> CoA + 1,2-dioleoyl-sn-glycerol 3-phosphate (both substrates are preferred); palmitoyl-CoA + 1-oleoyl-sn-glycerol 3-phosphate -> CoA + 1-oleoyl-2-palmitoyl-sn-glycerol 3-phosphate
Expression: up-regulated (expression of isoform AGPAT11 mRNA is significantly upregulated in human breast, cervical, and colorectal cancer tissues)
Localisation: endoplasmic reticulum
Cloning: expression in CHO cell, HeLa cell and HEK-293 cell
Application: medicine (expression of isoform AGPAT11 mRNA is signifi cantly upregulated in human breast, cervical, and colorectal cancer tissues)
Names used: AGPAT11; LPCAT2

Prasad, S.S.; Garg, A.; Agarwal, A.K. Enzymatic activities of the human AGPAT isoform 3 and isoform 5: localization of AGPAT5 to mitochondria (2011), J. Lipid Res., 52, 451-462.
Organisms: Homo sapiens
Protein: AGPAT3 (Q9NRZ7), AGPAT5 (Q9NUQ2)
Substrates and products: arachidonoyl-CoA + 1-oleoyl-sn-glycerol 3-phosphate -> CoA + 1-oleoyl-2-arachidonoyl-sn-glycerol 3-phosphate (about half of the rate with oleoyl-CoA); heptadecanoyl-CoA + 1-oleoyl-sn-glycerol 3-phosphate -> CoA + 1-oleoyl-2-heptadecanoyl-sn-glycerol 3-phosphate (about half of the rate with oleoyl-CoA); linoleoyl-CoA + 1-oleoyl-sn-glycerol 3-phosphate -> CoA + 1-oleoyl-2-linoleoyl-sn-glycerol 3-phosphate (about half of the rate with oleoyl-CoA); isoform AGPAT3 shows broad preference for lysophosphatidic acids containing saturated or unsaturated fatty acids C16:0-C20:4 and significant esterification of lysophosphatidylinositol in the presence of oleoyl-CoA; isoform AGPAT5 demonstrates significant acyltransferase activity toward lysophosphatidylethanolamine in the presence of oleoyl-CoA; oleoyl-CoA + 1-oleoyl-sn-glycerol 3-phosphate -> CoA + 1,2-dioleoyl-sn-glycerol 3-phosphate (both substrates are preferred); palmitoyl-CoA + 1-oleoyl-sn-glycerol 3-phosphate -> CoA + 1-oleoyl-2-palmitoyl-sn-glycerol 3-phosphate (about 40% of the rate with oleoyl-CoA); stearoyl-CoA + 1-oleoyl-sn-glycerol 3-phosphate -> CoA + 1-oleoyl-2-stearoyl-sn-glycerol 3-phosphate (about 40% of the rate with oleoyl-CoA)
KM: 0.0048 mM for 1-oleoyl-sn-glycerol 3-phosphate (pH 7.4, 30°C); 0.0055 mM for 1-oleoyl-sn-glycerol 3-phosphate (pH 7.4, 37°C); 0.0163 mM for oleoyl-CoA (pH 7.4, 37°C); 0.0215 mM for oleoyl-CoA (pH 7.4, 30°C)
Localisation: endoplasmic reticulum; mitochondrion
Source tissue: adipose tissue; kidney (high expression); liver; lung; isoform AGPAT3 appears to be ubiquitously expressed across the tissues examined. Comparison of isoforms AGPAT3, AGPAT4, AGPAT5 expression in different tissues; pancreas (high expression); spleen; testis (high expression)
Subunits: x * 43380, claculated
Molecular weight: 43380 Da (x * 43380, claculated)
Cloning: expression in HEK-293 cell
Names used: AGPAT3; AGPAT5

Ayciriex, S.; Le Guedard, M.; Camougrand, N.; Velours, G.; Schoene, M.; Leone, S.; Wattelet-Boyer, V.; Dupuy, J.W.; Shevchenko, A.; Schmitter, J.M.; Lessire, R.; Bessoule, J.J.; Testet, E. YPR139c/LOA1 encodes a novel lysophosphatidic acid acyltransferase associated with lipid droplets and involved in TAG homeostasis (2012), Mol. Biol. Cell, 23, 233-246.
Organisms: Saccharomyces cerevisiae
Protein: LOA1 (Q06508)
Substrates and products: no substrates: lysophosphatidyl choline, lysophosphatidyl ethanolamine, lysophosphatidyl glycerol, and lysophosphatidyl inositol; oleoyl-CoA + 1-palmitoyl-sn-glycerol 3-phosphate -> CoA + 1-palmitoyl-2-oleoyl-sn-glycerol 3-phosphate
Function: physiological function (strains deficient for the enzyme show abnormalities in lipid droplet morphology and contain more lipid droplets, while overexpression results in fewer lipid droplets. Mutant strains reveal a significant reduction in triacylglycerol content, while phospholipid composition remains unchanged. Both phopholipids and glycerolipids are qualitatively affected by the mutation)
Localisation: endoplasmic reticulum (and lipid droplet); lipid droplet (and endoplasmic reticulum)
Cloning: expression in Escherichia coli
Names used: LOA1; YPR139c

Rastegar, F.; Gao, J.L.; Shenaq, D.; Luo, Q.; Shi, Q.; Kim, S.H.; Jiang, W.; Wagner, E.R.; Huang, E.; Gao, Y.; Shen, J.; Yang, K.; He, B.C.; Chen, L.; Zuo, G.W.; Luo, J.; Luo, X.; Bi, Y.; Liu, X.; Li, M.; Hu, N.; Wang, L.; Luther, G.; Luu, H.H.; Haydon, R.C.; He, T.C. Lysophosphatidic acid acyltransferase beta (LPAATbeta) promotes the tumor growth of human osteosarcoma (2010), PLoS ONE, 5, e14182.
Organisms: Homo sapiens
Protein: AGPAT2 (O15120)
Function: physiological function (expression of isoform LPAATbeta is readily detected in 8 of 10 analyzed human osteosarcoma lines. Exogenous expression of LPAATbeta promotes osteosarcoma cell proliferation and migration, while silencing LPAATbeta expression inhibits these cellular characteristics.Exogenous expression of LPAATbeta effectively promotes tumor growth, while knockdown of LPAATbeta expression inhibits tumor growth in an orthotopic xenograft model of human osteosarcoma)
Cloning: expression in osteosarcoma cell
Application: medicine (expression of isoform LPAATbeta is readily detected in 8 of 10 analyzed human osteosarcoma lines. Exogenous expression of LPAATbeta promotes osteosarcoma cell proliferation and migration, while silencing LPAATbeta expression inhibits these cellular characteristics. Exogenous expression of LPAATbeta effectively promotes tumor growth, while knockdown of LPAATbeta expression inhibits tumor growth in an orthotopic xenograft model of human osteosarcoma)
Names used: 1-Agpat2; LPAATbeta

Yu, X.H.; Prakash, R.R.; Sweet, M.; Shanklin, J. Coexpressing Escherichia coli cyclopropane synthase with Sterculia foetida lysophosphatidic acid acyltransferase enhances cyclopropane fatty acid accumulation (2014), Plant Physiol., 164, 455-465.
Organisms: Sterculia foetida
Protein: V9TK35
Natural substrates and products: acyl-CoA + 1-acyl-sn-glycerol 3-phosphate -> CoA + 1,2-diacyl-sn-glycerol 3-phosphate; the enzyme has preference for cyclopropene fatty acids
Localisation: endoplasmic reticulum
Subunits: x * 43723, calculated from amino acid sequence
Molecular weight: 43723 Da (x * 43723, calculated from amino acid sequence)
pI: 9.6 (calculated from amino acid sequence)
Cloning: expressed in Arabidopsis thaliana
Names used: acyl-CoA:lysophosphatidic acid acyltransferase; LPAT; lysophosphatidic acid acyltransferase

Eto, M.; Shindou, H.; Shimizu, T. A novel lysophosphatidic acid acyltransferase enzyme (LPAAT4) with a possible role for incorporating docosahexaenoic acid into brain glycerophospholipids (2014), Biochem. Biophys. Res. Commun., 443, 718-724.
Organisms: Mus musculus
Protein: Agpat4 (Q8K4X7)
Natural substrates and products: acyl-CoA + 1-acyl-sn-glycerol 3-phosphate -> CoA + 1,2-diacyl-sn-glycerol 3-phosphate (the enzyme has high acyl-CoA specificity for polyunsaturated fatty acyl-CoA, especially docosahexaenoyl-CoA)
Substrates and products: (4Z,7Z,10Z,13Z,16Z,19Z)-docosa-4,7,10,13,16,19-hexaenoyl-CoA + 1-oleoyl-sn-glycerol 3-phosphate -> CoA + 1-oleoyl-2-(4Z,7Z,10Z,13Z,16Z,19Z)-docosa-4,7,10,13,16,19-hexaenoyl-sn-glycerol 3-phosphate; (4Z,7Z,10Z,13Z,16Z,19Z)-docosa-4,7,10,13,16,19-hexaenoyl-CoA + 1-palmitoyl-sn-glycerol 3-phosphate -> CoA + palmitoyl-2-(4Z,7Z,10Z,13Z,16Z,19Z)-docosa-4,7,10,13,16,19-hexaenoyl-sn-glycerol 3-phosphate (highest activity); (4Z,7Z,10Z,13Z,16Z,19Z)-docosa-4,7,10,13,16,19-hexaenoyl-CoA + 1-stearoyl-sn-glycerol 3-phosphate -> CoA + 1-stearoyl-2-(4Z,7Z,10Z,13Z,16Z,19Z)-docosa-4,7,10,13,16,19-hexaenoyl-sn-glycerol 3-phosphate
Localisation: endoplasmic reticulum
Source tissue: adipose tissue; brain (highest expression); colon; intestine; lung; Neuro-2a cell; stomach; testis
Subunits: x * 37000, SDS-PAGE; x * 43800, calculated from amino acid sequence
Molecular weight: 37000 Da (x * 37000, SDS-PAGE); 43800 Da (x * 43800, calculated from amino acid sequence)
Cloning: expressed in CHO-K1 cells
Names used: AGPAT4 (formerly); LPAAT4; LPAATdelta (formerly); lysophosphatidic acid acyltransferase

Faris, R.; Fan, Y.; De Angulo, A.; Chapkin, R.; Degraffenried, L.; Jolly, C. Mitochondrial glycerol-3-phosphate acyltransferase-1 is essential for murine CD4+ T cell metabolic activation (2014), Biochim. Biophys. Acta, 1841, 1475-1482.
Organisms: Mus musculus
Natural substrates and products: acyl-CoA + 1-acyl-sn-glycerol 3-phosphate -> CoA + 1,2-diacyl-sn-glycerol 3-phosphate
Function: malfunction (striking decreases in both the oxygen consumption rate and the extracellular acidification rate are observed in enzyme-deficient CD4+ T cells following CD3/CD28 stimulation indicating an inherent cellular defect in energy production. In addition, the spare respiratory capacity and the mitochondrial membrane potential of these CD4+T cells is significantly decreased); physiological function (the enzyme is essential for the response to the increased metabolic demands associated with T cell activation)
Localisation: mitochondrion
Source tissue: helper T-lymphocyte (CD4+)
Names used: glycerol-3-phosphate acyltransferase-1; GPAT-1

Bradley, R.M.; Marvyn, P.M.; Aristizabal Henao, J.J.; Mardian, E.B.; George, S.; Aucoin, M.G.; Stark, K.D.; Duncan, R.E. Acylglycerophosphate acyltransferase 4 (AGPAT4) is a mitochondrial lysophosphatidic acid acyltransferase that regulates brain phosphatidylcholine, phosphatidylethanolamine, and phosphatidylinositol levels (2015), Biochim. Biophys. Acta, 1851, 1566-1576.
Organisms: Mus musculus
Protein: Agpat4 (Q8K4X7)
Substrates and products: oleoyl-CoA + 1-arachidonoyl-sn-glycerol 3-phosphate -> CoA + 1-arachidonoyl-2-oleoyl-sn-glycerol 3-phosphate; oleoyl-CoA + 1-oleoyl-sn-glycerol 3-phosphate -> CoA + 1,2-dioleoyl-sn-glycerol 3-phosphate
Function: metabolism (the enzyme specifically supports synthesis of brain phosphatidylinositol, phosphatidylcholine, and phosphatidylethanolamine)
Localisation: mitochondrion; outer mitochondrial membrane
Source tissue: brain
Subunits: x * 44000, SDS-PAGE
Molecular weight: 44000 Da (x * 44000, SDS-PAGE)
pH optimum: 7.4
Cloning: expressed in HEK-293 or Sf9 insect cells
Names used: acyl-CoA:lysophospholipid acyltransferase; acylglycerophosphate acyltransferase 4; AGPAT4; LPAATdelta; lysophosphatidic acid acyltransferase

Lin, S.; Ikegami, M.; Moon, C.; Naren, A.P.; Shannon, J.M. Lysophosphatidylcholine acyltransferase 1 (LPCAT1) specifically interacts with phospholipid transfer protein starD10 to facilitate surfactant phospholipid trafficking in alveolar type II cells (2015), J. Biol. Chem., 290, 18559-18574.
Organisms: Mus musculus, Mus musculus FVB/N
Protein: Lpcat1 (Q3TFD2) [Mus musculus]
Natural substrates and products: acyl-CoA + 1-acyl-sn-glycerol 3-phosphate -> CoA + 1,2-diacyl-sn-glycerol 3-phosphate [Mus musculus, Mus musculus FVB/N]
Substrates and products: the enzyme interacts specifically with the phospholipid transfer protein StarD10 in vivo and in vitro as well as with one isoform of StarD7 but shows no interaction with StarD2/PC transfer protein [Mus musculus, Mus musculus FVB/N]
Source tissue: alveolar type II cell [Mus musculus]
Subunits: x * 50000, SDS-PAGE [Mus musculus]
Molecular weight: 50000 Da (x * 50000, SDS-PAGE) [Mus musculus]
Cloning: expressed in HEK-293 cells [Mus musculus]
Names used: LPCAT1 [Mus musculus]; lysophosphatidylcholine acyltransferase 1 [Mus musculus]

Blaskovich, M.A.; Yendluri, V.; Lawrence, H.R.; Lawrence, N.J.; Sebti, S.M.; Springett, G.M. Lysophosphatidic acid acyltransferase beta regulates mTOR signaling (2013), PLoS ONE, 8, e78632.
Organisms: Homo sapiens
Natural substrates and products: oleoyl-CoA + 1-oleoyl-2-lysophosphatidylinositol -> CoA + 1,2-dioleoyl-sn-phosphatidylinositol
Function: malfunction (enzyme knockdown inhibits proliferation and anchorage-independent growth of pancreatic cancer cells); physiological function (the enzyme regulates mTOR signaling by affecting its association with FKBP38 and regulates nuclear shape and Lipin 1 nuclear localization)
Source tissue: AsPC-1 cell; MiaPaCa-2 cell; PANC-1 cell; pancreatic cancer cell
Names used: LPAAT-beta; lysophosphatidic acid acyltransferase beta

Nurlinawati, H.; Vanoirbeek, K.; Aertsen, A.; Michiels, C.W. Role of 1-acyl-sn-glycerol-3-phosphate acyltransferase in psychrotrophy and stress tolerance of Serratia plymuthica RVH1 (2015), Res. Microbiol., 166, 28-37.
Organisms: Serratia plymuthica, Serratia plymuthica RVH1
Natural substrates and products: acyl-CoA + 1-acyl-sn-glycerol 3-phosphate -> CoA + 1,2-diacyl-sn-glycerol 3-phosphate [Serratia plymuthica, Serratia plymuthica RVH1]
Names used: 1-acyl-sn-glycerol-3-phosphate acyltransferas [Serratia plymuthica]; lysophosphatidic acid acyltansferase [Serratia plymuthica]; PlsC [Serratia plymuthica]

Yuan, Y.; Liang, Y.; Gao, L.; Sun, R.; Zheng, Y.; Li, D. Functional heterologous expression of a lysophosphatidic acid acyltransferase from coconut (Cocos nucifera L.) endosperm in Saccharomyces cerevisiae and Nicotiana tabacum (2015), Sci. Hortic., 192, 224-230.
Organisms: Cocos nucifera
Protein: Q42670
Natural substrates and products: lauroyl-CoA + 1-lauroyl-sn-glycerol 3-phosphate -> CoA + 1,2-dilauroyl-sn-glycerol 3-phosphate; myristoyl-CoA + 1-myristoyl-sn-glycerol 3-phosphate -> CoA + 1,2-dimyristoyl-sn-glycerol 3-phosphate
Expression: the transcript level is constant during coconut endosperm development
Source tissue: endosperm; leaf
Cloning: expressed in Saccharomyces cerevisiae strain INVSc1 and Nicotiana tabacum seeds
Names used: LPAAT; lysophosphatidic acid acyltransferase

Soupene, E.; Kuypers, F.A. Phosphatidylserine decarboxylase CT699, lysophospholipid acyltransferase CT775, and acyl-ACP synthase CT776 provide membrane lipid diversity to Chlamydia trachomatis (2017), Sci. Rep., 7, 15767 .
Organisms: Chlamydia trachomatis, Chlamydia trachomatis D/UW-3/Cx
Protein: CT_775 (O84780) [Chlamydia trachomatis, Chlamydia trachomatis D/UW-3/Cx]
Natural substrates and products: acyl-CoA + 1-acyl-sn-glycerol 3-phosphate -> CoA + 1,2-diacyl-sn-glycerol 3-phosphate [Chlamydia trachomatis, Chlamydia trachomatis D/UW-3/Cx]; the broad substrate specificity of acyltransferase CT775 provides the organism with the capacity to incorporate straight-chain and bacterial specific branched-chain fatty acids. In vivo incorporation of 1-acyl-GPC in cells infected with Chlamydia trachomatis confirms the active remodeling of exogenous lipids that are translocated into the inclusions [Chlamydia trachomatis, Chlamydia trachomatis D/UW-3/Cx]
Substrates and products: broad substrate specificity of acyltransferase CT775. It accepts both acyl-ACP and acyl-CoA as acyl donors and, 1- or 2-acyl isomers of lysophosphoplipids as acyl acceptors, cf. EC 2.3.1.62. CT775 is not exclusively a 2-acyl-GPL acyltransferase, 1-acyl-GPL acyltransferase. The transfer of NBD-C16-CoA to 1-acyl-GPC by hLPCAT1 is strongly reduced in the presence of MeC18-CoA. Although unsaturated C18 fatty acids are very abundant at the sn2 position of human PLs, MeC18-CoA is a stronger competitor than C18:1-CoA, possible preference of the bacterial enzyme for the palmitic chain compared to the stearic chain. MeC18-CoA is a substrate for CT775 [Chlamydia trachomatis, Chlamydia trachomatis D/UW-3/Cx]
Inhibitors (-): formation of acyl-ACP by the enzyme from Chlamydia trachomatis is sensitive to triacsin C, while rosiglitazone G inhibits fatty acid incorporation by Chlamydia-infected cells , while the fatty acid incorporation in HeLa cells is unaffected. The inhibitors acts on acyl-ACP synthase AasC (CT776), not lysophospholipid acyltransferase (CT775) [Chlamydia trachomatis]
Function: metabolism (phosphatidylserine decarboxylase CT699, lysophospholipid acyltransferase CT775, and acyl-ACP synthase CT776 provide membrane lipid diversity to Chlamydia trachomatis) [Chlamydia trachomatis]; physiological function (the enzyme is involved in the formation of the membrane of the human pathogen Chlamydia trachomatis. The broad substrate specificity of acyltransferase CT775 provides the organism with the capacity to incorporate straight-chain and bacterial specific branched-chain fatty acids. In vivo incorporation of 1-acyl-GPC in cells infected with Chlamydia trachomatis confirms the active remodeling of exogenous lipids that are translocated into the inclusions. Both the bacterial acyltransferase CT775 and human host LPCAT1 can transfer branched acyl-CoA to 1-acyl-GPC to form PC, thereby providing evidence for the presence of a system in which host lipids are modified by the addition of bacterial branched fatty acid within the inclusion) [Chlamydia trachomatis]
Names used: CT775 [Chlamydia trachomatis]; CT_775 [Chlamydia trachomatis]; LPAT [Chlamydia trachomatis]; lysophospholipid acyltransferase [Chlamydia trachomatis]; cf. EC 2.3.1.62 [Chlamydia trachomatis]; SnGlycerol 3-P acyltransferase (UniProt) [Chlamydia trachomatis]

Li, X.; Liu, L.; Ji, J.; Chen, Q.; Hua, X.; Jiang, Y.; Feng, Y.; Yu, Y. Tigecycline resistance in Acinetobacter baumannii mediated by frameshift mutation in plsC, encoding 1-acyl-sn-glycerol-3-phosphate acyltransferase (2015), Eur. J. Clin. Microbiol. Infect. Dis., 34, 625-631 .
Organisms: Acinetobacter baumannii
Function: metabolism (plsC plays an important role in tigecycline resistance. Tigecycline resistance in Acinetobacter baumannii is mediated by frameshift mutation in plsC. Change in the cellular membrane caused by plsC mutation is detected by flow cytometry. It is concluded that cellular membrane change may play an important role in tigecycline resistance in Acinetobacter baumannii)
Names used: PlsC

Ogawa, T.; Tanaka, A.; Kawamoto, J.; Kurihara, T. Purification and characterization of 1-acyl-sn-glycerol-3-phosphate acyltransferase with a substrate preference for polyunsaturated fatty acyl donors from the eicosapentaenoic acid-producing bacterium Shewanella livingstonensis Ac10 (2018), J. Biochem., 164, 33-39 .
Organisms: Shewanella livingstonensis, Shewanella livingstonensis Ac10
Protein: A0A3G9E319 (A0A3G9E319: a cold-adapted bacterium, isolated from the Antarctic seawater) [Shewanella livingstonensis, Shewanella livingstonensis Ac10]
Natural substrates and products: eicosapentaenoyl-CoA + 1-acyl-lysophosphatidic acid -> CoA + 1-acyl-2-eicosapentaenoyl-lysophosphatidic acid [Shewanella livingstonensis, Shewanella livingstonensis Ac10]
Substrates and products: acyl-CoA + 1-acyl-lysophosphatidic acid -> CoA + 1,2-diacyl-lysophosphatidic acid [Shewanella livingstonensis, Shewanella livingstonensis Ac10]; acyl-CoA + 1-oleoyl-lysophosphatidic acid -> CoA + 1-oleoyl-2-acyl-lysophosphatidic acid [Shewanella livingstonensis, Shewanella livingstonensis Ac10]; acyl-CoA + 1-oleoyl-lysophosphatidylethanolamine -> CoA + 1-oleoyl-2-acyl-lysophosphatidylethanolamine (low activity) [Shewanella livingstonensis, Shewanella livingstonensis Ac10]; acyl-CoA + 1-oleoyl-lysophosphatidylglycerol -> CoA + 1-oleoyl-2-acyl-lysophosphatidylglycerol (low activity) [Shewanella livingstonensis]; acyl-CoA + 1-oleoyl-sn-glycerol 3-phosphate -> CoA + 1-oleoyl-2-acyl-sn-glycerol 3-phosphate [Shewanella livingstonensis]; acyl-CoA + 1-oleoyl-sn-glycerol 3-phosphate -> CoA + 1-oleoyl-2-acyl-sn-glycerol 3-phosphate (low activity) [Shewanella livingstonensis]; acyl-CoA + 1-palmitoleoyl-lysophosphatidic acid -> CoA + 1-palmitoleoyl-2-acyl-lysophosphatidic acid [Shewanella livingstonensis]; acyl-CoA + 1-palmitoyl-lysophosphatidic acid -> CoA + 1-palmitoyl-2-acyl-lysophosphatidic acid [Shewanella livingstonensis]; arachidonoyl-CoA + 1-acyl-lysophosphatidic acid -> CoA + 1-acyl-2-arachidonoyl-lysophosphatidic acid [Shewanella livingstonensis]; arachidonoyl-CoA + oleoyl-lysophosphatidic acid -> CoA + 2-arachidonoyl-1-oleoyl-sn-glycerol 3-phosphate (the enzyme shows high specificity towards the unsaturated fatty acyl-CoAs, among which those having multiple cis-double bonds (linoleoyl-, arachidonoyl-, and eicosapentaenoyl-CoAs) are more preferred substrates. The enzyme accepts lysophosphatidic acid having either unsaturated or saturated acyl chains. It shows little activity towards sn-glycerol 3-phosphate and lysophospholipids with head groups) [Shewanella livingstonensis, Shewanella livingstonensis Ac10]; arachidoyl-CoA + 1-acyl-lysophosphatidic acid -> CoA + 1-acyl-2-arachidoyl-lysophosphatidic acid (very low activity) [Shewanella livingstonensis]; arachidoyl-CoA + 1-oleoyl-lysophosphatidic acid -> CoA + 2-arachidoyl-1-oleoyl-sn-glycerol 3-phosphate (the enzyme shows high specificity towards the unsaturated fatty acyl-CoAs, among which those having multiple cis-double bonds (linoleoyl-, arachidonoyl-, and eicosapentaenoyl-CoAs) are more preferred substrates. Saturated fatty acyl-CoAs, especially those with a carbon chain length of 14 or longer, serve as poor fatty acyl donors. The enzyme accepts lysophosphatidic acid having either unsaturated or saturated acyl chains. It shows little activity towards sn-glycerol 3-phosphate and lysophospholipids with head groups) [Shewanella livingstonensis, Shewanella livingstonensis Ac10]; eicosapentaenoyl-CoA + oleoyl-lysophosphatidic acid -> CoA + 2-eicosapentaenoyl-1-oleoyl-sn-glycerol 3-phosphate (the enzyme shows high specificity towards the unsaturated fatty acyl-CoAs, among which those having multiple cis-double bonds (linoleoyl-, arachidonoyl-, and eicosapentaenoyl-CoAs) are more preferred substrates. Saturated fatty acyl-CoAs, especially those with a carbon chain length of 14 or longer, serve as poor fatty acyl donors. The enzyme accepts lysophosphatidic acid having either unsaturated or saturated acyl chains. It shows little activity towards sn-glycerol 3-phosphate and lysophospholipids with head groups) [Shewanella livingstonensis, Shewanella livingstonensis Ac10]; lauroyl-CoA + 1-acyl-lysophosphatidic acid -> CoA + 1-acyl-2-lauroyl-lysophosphatidic acid [Shewanella livingstonensis]; lauroyl-CoA + 1-oleoyl-2-lysophosphatidic acid -> CoA + 2-lauroyl-1-oleoyl-sn-glycerol 3-phosphate (the enzyme shows high specificity towards the unsaturated fatty acyl-CoAs, among which those having multiple cis-double bonds (linoleoyl-, arachidonoyl-, and eicosapentaenoyl-CoAs) are more preferred substrates. Saturated fatty acyl-CoAs, especially those with a carbon chain length of 14 or longer, serve as poor fatty acyl donors. The enzyme accepts lysophosphatidic acid having either unsaturated or saturated acyl chains. It shows little activity towards sn-glycerol 3-phosphate and lysophospholipids with head groups) [Shewanella livingstonensis, Shewanella livingstonensis Ac10]